O1a-O2a:*-C1b:C1y-C1y
KEGG reaction class RC00451 (atom-type changes at the reaction centre, the different atoms and the matched atoms)

Substrate-product pairs
  D-Glucose / Glucosylceramide
  D-Glucose / D-Glucosylsphingosine
  D-Glucose / Amygdalin
  D-Glucose / Avenacoside B
  D-Glucose / Protodioscin
  D-Galactose / Raffinose
  D-Galactose / Stachyose
  D-Galactose / Psychosine
  D-Galactose / Galactosylceramide
  D-Galactose / Melibiitol
  D-Galactose / Epimelibiose
  D-Galactose / 3-beta-D-Galactosyl-sn-glycerol
  D-Galactose / Melibiose
  D-Galactose / D-Gal alpha 1->6D-Gal alpha 1->6D-Glucose
  D-Galactose / Digalactosyl-diacylglycerol
  N-Acetyl-D-glucosamine / [Protein]-3-O-(N-acetyl-D-glucosaminyl)-L-serine
  D-Mannose / Mannobiose
  beta-D-Glucose / Glucosylceramide
  Isomaltose / alpha-D-Glucose
  beta-D-Galactose / Galactosylceramide
  Galactose / 3-beta-D-Galactosyl-sn-glycerol
  Oligoglycosylglucose / Oligoglycosylglucosylceramide
  Peptide beta-D-galactosyl-(1->3)-N-acetyl-alpha-D-galactosaminyl-L-serine / beta-D-Galactosyl-(1->3)-N-acetyl-D-galactosamine
  Sulfoquinovosyldiacylglycerol / 6-Sulfo-alpha-D-quinovose
  Verruculogen / Fumitremorgin A

Reactions
  Melibiose + H2O <=> D-Galactose + D-Glucose (R01101)
  Raffinose + H2O <=> D-Galactose + Sucrose (R01103)
  3-beta-D-Galactosyl-sn-glycerol + H2O <=> D-Galactose + Glycerol (R01104)
  Epimelibiose + H2O <=> D-Mannose + D-Galactose (R01329)
  Glucosylceramide + H2O <=> D-Glucose + N-Acylsphingosine (R01498)
  Isomaltose + H2O <=> alpha-D-Glucose + D-Glucose (R01718)
  Melibiitol + H2O <=> D-Sorbitol + D-Galactose (R02926)
  Prunasin + D-Glucose <=> Amygdalin + H2O (R02985)
  3-beta-D-Galactosyl-sn-glycerol + H2O <=> Galactose + Glycerol (R03616)
  Galactosylceramide + H2O <=> D-Galactose + N-Acylsphingosine (R03617)
  Stachyose + H2O <=> Raffinose + D-Galactose (R03634)
  Oligoglycosylglucosylceramide + H2O <=> Oligoglycosylglucose + N-Acylsphingosine (R04118)
  Digalactosyl-diacylglycerol + H2O <=> 1,2-Diacyl-3-beta-D-galactosyl-sn-glycerol + D-Galactose (R04470)
  Peptide beta-D-galactosyl-(1->3)-N-acetyl-alpha-D-galactosaminyl-L-serine + H2O <=> beta-D-Galactosyl-(1->3)-N-acetyl-D-galactosamine + [Protein]-L-serine (R04527)
  D-Gal alpha 1->6D-Gal alpha 1->6D-Glucose + H2O <=> D-Galactose + Melibiose (R05549)
  [Protein]-3-O-(N-acetyl-D-glucosaminyl)-L-serine + H2O <=> [Protein]-L-serine + N-Acetyl-D-glucosamine (R09672)
  Dimethylallyl diphosphate + Verruculogen <=> Diphosphate + Fumitremorgin A (R10341)
  Protodioscin + H2O <=> 26-Deglucoprotodioscin + D-Glucose (R10530)
  Avenacoside B + H2O <=> 26-Desgluco-avenacoside B + D-Glucose (R10580)
  Mannobiose + H2O <=> 2 D-Mannose (R10809)
  Sulfoquinovosyldiacylglycerol + H2O <=> 6-Sulfo-alpha-D-quinovose + 1,2-Diacyl-sn-glycerol (R11543)
  Glucosylceramide + H2O <=> N-Acylsphingosine + beta-D-Glucose (R12969)
  Galactosylceramide + H2O <=> N-Acylsphingosine + beta-D-Galactose (R12970)
  D-Glucosylsphingosine + H2O <=> D-Glucose + Sphingosine (R13178)
  Psychosine + H2O <=> D-Galactose + Sphingosine (R13179)

Pathways
  Galactose metabolism (rn00052)
  Staurosporine biosynthesis (rn00404)
  Sulfoquinovose metabolism (rn00566)
  Metabolic pathways (rn01100)
  Biosynthesis of secondary metabolites (rn01110)

Orthologs
  oligo-1,6-glucosidase [EC:3.2.1.10] (K01182)
  beta-glucosidase [EC:3.2.1.21] (K01188)
  alpha-galactosidase [EC:3.2.1.22] (K01189)
  glucosylceramidase [EC:3.2.1.45] (K01201)
  galactosylceramidase [EC:3.2.1.46] (K01202)
  sucrase-isomaltase [EC:3.2.1.48 3.2.1.10] (K01203)
  beta-glucosidase [EC:3.2.1.21] (K05349)
  beta-glucosidase [EC:3.2.1.21] (K05350)
  alpha-galactosidase [EC:3.2.1.22] (K07406)
  alpha-galactosidase [EC:3.2.1.22] (K07407)
  amygdalin beta-glucosidase [EC:3.2.1.117] (K13031)
  protein O-GlcNAcase / histone acetyltransferase [EC:3.2.1.169 2.3.1.48] (K15719)
  sulfoquinovosidase [EC:3.2.1.199] (K15922)
  non-lysosomal glucosylceramidase [EC:3.2.1.45] (K17108)
  verruculogen prenyltransferase [EC:2.5.1.107] (K18279)
